# IL6 family to Jak-STAT signaling pathway
KEGG network element N01556, Homo sapiens
Type: Reference

[Definition]
(IL6,IL11,IL13,IL27,IL31,OSM,LIF,CNTF,CTF1,CLCF1) -> ((IL6ST+(IL6R,IL11RA,IL27RA,OSMR,LIFR,CNTFR)),(IL4R+IL13RA),(IL31RA+OSMR)) -> (JAK1+JAK2+TYK2) -> (STAT1,STAT3,STAT6)

[Steps]
Step 1: (IL6,IL11,IL13,IL27,IL31,OSM,LIF,CNTF,CTF1,CLCF1) activates ((IL6ST+(IL6R,IL11RA,IL27RA,OSMR,LIFR,CNTFR)),(IL4R+IL13RA),(IL31RA+OSMR)) ((IL6ST+(IL6R, IL11RA, IL27RA, OSMR, LIFR, CNTFR)), (IL4R+IL13RA1+IL13RA2), (IL31RA+OSMR)).
Step 2: ((IL6ST+(IL6R,IL11RA,IL27RA,OSMR,LIFR,CNTFR)),(IL4R+IL13RA),(IL31RA+OSMR)) activates (JAK1+JAK2+TYK2).
Step 3: (JAK1+JAK2+TYK2) activates (STAT1,STAT3,STAT6).

[Genes]
- IL6; interleukin 6 (GeneID 3569)
- IL11; interleukin 11 (GeneID 3589)
- IL13; interleukin 13 (GeneID 3596)
- IL27; interleukin 27 (GeneID 246778)
- IL31; interleukin 31 (GeneID 386653)
- OSM; oncostatin M (GeneID 5008)
- LIF; LIF interleukin 6 family cytokine (GeneID 3976)
- CNTF; ciliary neurotrophic factor (GeneID 1270)
- CTF1; cardiotrophin 1 (GeneID 1489)
- CLCF1; cardiotrophin like cytokine factor 1 (GeneID 23529)
- IL6ST; interleukin 6 cytokine family signal transducer (GeneID 3572)
- IL6R; interleukin 6 receptor (GeneID 3570)
- IL11RA; interleukin 11 receptor subunit alpha (GeneID 3590)
- IL27RA; interleukin 27 receptor subunit alpha (GeneID 9466)
- OSMR; oncostatin M receptor (GeneID 9180)
- LIFR; LIF receptor subunit alpha (GeneID 3977)
- CNTFR; ciliary neurotrophic factor receptor (GeneID 1271)
- IL4R; interleukin 4 receptor (GeneID 3566)
- IL13RA1; interleukin 13 receptor subunit alpha 1 (GeneID 3597)
- IL13RA2; interleukin 13 receptor subunit alpha 2 (GeneID 3598)
- IL31RA; interleukin 31 receptor A (GeneID 133396)
- JAK1; Janus kinase 1 (GeneID 3716)
- JAK2; Janus kinase 2 (GeneID 3717)
- TYK2; tyrosine kinase 2 (GeneID 7297)
- STAT1; signal transducer and activator of transcription 1 (GeneID 6772)
- STAT3; signal transducer and activator of transcription 3 (GeneID 6774)
- STAT6; signal transducer and activator of transcription 6 (GeneID 6778)

[Network maps]
- JAK-STAT signaling (nt06518)

[Pathways]
- JAK-STAT signaling pathway (hsa04630)

[References]
- Morris R et al. The molecular details of cytokine signaling via the JAK/STAT pathway. Protein Sci 27:1984-2009 (2018) doi:10.1002/pro.3519
- Salas A et al. JAK-STAT pathway targeting for the treatment of inflammatory bowel disease. Nat Rev Gastroenterol Hepatol 17:323-337 (2020) doi:10.1038/s41575-020-0273-0
- Tzeng HT et al. Targeting the JAK-STAT pathway in autoimmune diseases and cancers: A focus on molecular mechanisms and therapeutic potential. Biochem Pharmacol 193:114760 (2021) doi:10.1016/j.bcp.2021.114760
